MNXR168519: reaction in the MetaNetX namespace

Reaction: a 3-oxoacyl-[ACP] + CO2 + CoA = an acyl-CoA + carboxyacetyl-[acyl-carrier protein]
Not balanced or not checked.

The same reaction in each source database:
- Rhea 44448: malonyl-[ACP] + an acyl-CoA + H(+) = a 3-oxoacyl-[ACP] + CO2 + CoA
